Ortholog: 1,5-anhydro-D-fructose reductase (1,5-anhydro-D-mannitol-forming)
KEGG ortholog K19181
Symbol: afr
EC: 1.1.1.292

Functional classification
* KEGG Orthology (KO) > Not Included in Pathway or Brite > Unclassified: metabolism > Enzymes with EC numbers
* Enzymes > 1. Oxidoreductases > 1.1  Acting on the CH-OH group of donors > 1.1.1  With NAD+ or NADP+ as acceptor > 1.1.1.292  1,5-anhydro-D-fructose reductase (1,5-anhydro-D-mannitol-forming)

Cross-references
* COG: COG0673
* GO: 0033712

References
* Kuhn A et al. Catabolism of 1,5-anhydro-D-fructose in Sinorhizobium morelense S-30.7.5: discovery, characterization, and overexpression of a new 1,5-anhydro-D-fructose reductase and its application in sugar analysis and rare sugar synthesis. Appl Environ Microbiol 72:1248-57 (2006) doi:10.1128/AEM.72.2.1248-1257.2006
